Caption: Metabolic routes for the production of isoprenoid-based biofuels in a living system. The mevalonate (MVA) pathway is from acetyl-CoA, and the deoxyxylulose 5-phosphate (DXP) pathway is from glyceraldehyde-3-phosphate and pyruvate. IPP, isoprenyl diphosphate; DMAPP, dimethylallyl diphosphate; IDI, isoprenyl diphosphate isomerase; nudiX, nucleoside diphosphate hydrolases; GPP, geranyl pyrophosphate; FPP, farnesyl pyrophosphate; GPPS, geranyl pyrophosphate synthase; FPPS, farnesyl pyrophosphate synthase; PS, pinene synthase; FS, farnesene synthase; BS, bisabolene synthase; PPS, endogenous pyrophosphatase.
Paper: Isoprenoid-Based Biofuels: Homologous Expression and Heterologous Expression in Prokaryotes. Suresh Chandra Phulara, et al. Appl Environ Microbiol. 2016 Oct 1;82(19):5730-5740. PMC5038050, F2
Pathway figure: Metabolic routes for the production of isoprenoid-based biofuels in a living system
